Pathway figure: Screening the yeast genome for energetic metabolism pathways involved in a phenotypic response to the anti-cancer agent 3-bromopyruvate
Paper: Screening the yeast genome for energetic metabolism pathways involved in a phenotypic response to the anti-cancer agent 3-bromopyruvate. Paweł Lis, et al. Oncotarget. 2016 Mar 1;7(9):10153-10173. PMC4891110, F8
Automatic matches of the figure's words to Homo sapiens gene names (unchecked): TAL1, FBP1, ENO2, PCK1, ENO1

Caption: Deletion of genes marked in: green resulted in increased resistance to 3-BP; red – increased sensitivity; blue – no changes comparing to wild-type.
